DCAF11
Type: protein
Organism: Homo sapiens
Identifier: Q8TEB1
Protein name: DDB1- and CUL4-associated factor 11

Targets:
1. DCAF11 up-regulates the activity of Cullin4-RBX1-DDB1 (complex) by binding. PMID 31409866
2. DCAF11 destabilizes GEN1 by binding. PMID 31409866